3-dehydro-2,22-dideoxyecdysone 22-hydroxylase
Rhea reaction RHEA:82055

Enzyme classification: EC 1.14.15.44, 3-dehydro-2,22-dideoxyecdysone 22-hydroxylase
Equation: 2,22-dideoxyecdysone + 2 reduced [adrenodoxin] + O2 + 2 H(+) = 2-deoxyecdysone + 2 oxidized [adrenodoxin] + H2O
Left side:
- 2,22-dideoxyecdysone: CHEBI:80530; formula C27H44O4, charge 0; SMILES C[C@H](CCCC(C)(C)O)[C@H]1CC[C@@]2(O)C3=CC(=O)[C@@H]4C[C@@H](O)CC[C@]4(C)[C@H]3CC[C@]12C
- O2 [dioxygen]: CHEBI:15379; formula O2, charge 0; SMILES O=O
- 2 x reduced [adrenodoxin]: GENERIC:9998; reactive part [2Fe-2S](1+) (CHEBI:33738)
- 2 x H(+) [hydron]: CHEBI:15378; formula H, charge 1; SMILES [H+]
Right side:
- 2-deoxyecdysone: CHEBI:19566; formula C27H44O5, charge 0; SMILES C[C@H]([C@H](O)CCC(C)(C)O)[C@H]1CC[C@@]2(O)C3=CC(=O)[C@@H]4C[C@@H](O)CC[C@]4(C)[C@H]3CC[C@]12C
- H2O [water]: CHEBI:15377; formula H2O, charge 0; SMILES O
- 2 x oxidized [adrenodoxin]: GENERIC:9999; reactive part [2Fe-2S](2+) (CHEBI:33737)
Reaction SMILES (left to right): [H][C@@]12C[C@@H](O)CC[C@]1(C)[C@@]1([H])CC[C@@]3(C)[C@@](O)(CC[C@]3([H])[C@H](C)CCCC(C)(C)O)/C1=C/C2=O.S1[Fe]S[Fe+]1.S1[Fe]S[Fe+]1.O=O.[H+].[H+]>>[H][C@@]12C[C@@H](O)CC[C@]1(C)[C@@]1([H])CC[C@@]3(C)[C@@](O)(CC[C@]3([H])[C@H](C)[C@H](O)CCC(C)(C)O)/C1=C/C2=O.S1[Fe+]S[Fe+]1.S1[Fe+]S[Fe+]1.[H]O[H]
Status: approved, chemically balanced.
Gene Ontology function: GO:0042767 ecdysteroid 22-hydroxylase activity
Cross-references: MetaCyc RXN-14678; KEGG R08134

Enzymes curated in Swiss-Prot (1 proteins, 1 organisms):
- Drosophila melanogaster (Fruit fly): dib, Cytochrome P450 302a1, mitochondrial (Q9NGX9; experimental; PMID:12177427)

Literature: PMID:12177427, PMID:17628274, PMID:16503480
